Pathway figure: Transforming growth factor‐beta pathway and the Wnt/Beta‐catenin pathway
Paper: Wnt signaling in human and mouse breast cancer: Focusing on Wnt ligands, receptors and antagonists. Ping Yin, et al. Cancer Sci. 2018 Nov;109(11):3368-3375. PMC6215866, F3
Possible Homo sapiens genes, matched automatically to the figure's text: LRP6, LRP5, CTNNB1, SMAD2, SMAD3

Caption: Crosstalk between the transforming growth factor‐beta (TGF‐β) pathway and the Wnt/β‐catenin pathway in the induction of breast cancer epithelial‐mesenchymal transition (EMT). LRP5/6, low‐density lipoprotein receptor‐related proteins 5/6. EMT‐TF, EMT‐transcription factor
